hydroxyacylglutathione hydrolase

Organism: Saccharomyces cerevisiae S288C

Subunits:
hydroxyacylglutathione hydrolase (GLO2, UniProt Q05584), EC 3.1.2.6. Thiolesterase that catalyzes the hydrolysis of S-D-lactoyl-glutathione to form glutathione and D-lactic acid.
hydroxyacylglutathione hydrolase (GLO4, UniProt Q12320), EC 3.1.2.6. Thiolesterase that catalyzes the hydrolysis of S-D-lactoyl-glutathione to form glutathione and D-lactic acid.

Reactions catalysed:
S-Lactoylglutathione + Water <=> Glutathione + D-Lactic acid